MNXR111368: R07783

Reaction: 3,5-dibromo-4-hydroxybenzoate (MNXM2932) = 2,6-dibromophenol (MNXM6686)
Not balanced or not checked.
Compounds:
- 3,5-dibromo-4-hydroxybenzoate (MNXM2932; chebi:57274), C7H2Br2O3, charge -2, SMILES O=C([O-])C1=CC(Br)=C([O-])C(Br)=C1
- 2,6-dibromophenol (MNXM6686; chebi:19391), C6H4Br2O, charge 0, SMILES OC1=C(Br)C=CC=C1Br

The same reaction in each source database:
- KEGG R07783: 3,5-Dibromo-4-hydroxybenzoate <=> 2,6-Dibromophenol
- ModelSEED rxn07597 (R07783): 3,5-Dibromo-4-hydroxybenzoate = 2,6-Dibromophenol
